SEMA3B-AS1 (Homo sapiens): relations recorded in Comparative Toxicogenomics Database

SEMA3B-AS1 is affected by propofol [PMID 35238236].